MNXR150766: squalene methyltransferase

Reaction: 2 S-adenosyl-L-homocysteine (MNXM1102167) + 2 H(+) (MNXM1) + 3,22-dimethyl-1,2,23,24-tetradehydro-2,3,22,23-tetrahydrosqualene (MNXM741685) = 2 S-adenosyl-L-methionine (MNXM1363767) + squalene (MNXM1363956)
Mass and charge balanced.
Compounds:
- S-adenosyl-L-homocysteine (MNXM1102167; chebi:57856), C14H20N6O5S, charge 0, SMILES NC1=NC=NC2=C1N=CN2[C@@H]1O[C@H](CSCC[C@H]([NH3+])C(=O)[O-])[C@@H](O)[C@H]1O
- H(+) (MNXM1; mnx:PROTON), H, charge 1, SMILES [H+]
- 3,22-dimethyl-1,2,23,24-tetradehydro-2,3,22,23-tetrahydrosqualene (MNXM741685; metacycM:CPD-14264), C32H54, charge 0, SMILES C=C(C)C(C)CC/C(C)=C\CC/C(C)=C/CC/C=C(/C)CC/C=C(\C)CCC(C)C(=C)C
- S-adenosyl-L-methionine (MNXM1363767; chebi:59789), C15H23N6O5S, charge 1, SMILES C[S+](CC[C@H]([NH3+])C(=O)[O-])C[C@H]1O[C@@H](N2C=NC3=C2N=CN=C3N)[C@H](O)[C@@H]1O
- squalene (MNXM1363956; chebi:15440), C30H50, charge 0, SMILES CC(C)=CCC/C(C)=C/CC/C(C)=C/CC/C=C(\C)CC/C=C(\C)CCC=C(C)C
EC numbers: 2.1.1.262 (squalene methyltransferase)

The same reaction in each source database:
- MetaCyc RXN-13752: 2 S-adenosyl-L-methionine + squalene => 3,22-dimethyl-1,2,23,24-tetradehydro-2,3,22,23-tetrahydrosqualene + 2 S-adenosyl-L-homocysteine + 2 H+
- ModelSEED rxn42957: 2 S-Adenosyl-L-methionine + Supraene = 2 S-Adenosyl-homocysteine + 2 H+ + dimethylsqualene
